# UDP-2-acetamido-4-dehydro-2,6-dideoxyglucose + L-Glutamate <=> UDP-AATGal + 2-Oxoglutarate
KEGG reaction R12906

Equation
UDP-2-acetamido-4-dehydro-2,6-dideoxyglucose + L-Glutamate <=> UDP-AATGal + 2-Oxoglutarate

Compounds
* L-Glutamate (C00025, C5H9NO4)
* 2-Oxoglutarate (C00026, C5H6O5)
* UDP-2-acetamido-4-dehydro-2,6-dideoxyglucose (C04613, C17H25N3O16P2)

Pathways
* Teichoic acid biosynthesis (map00552)

Enzymes
* (EC 2.6.1.-)

Orthologs
* UDP-4-amino-4,6-dideoxy-N-acetyl-beta-L-altrosamine / UDP-2-acetamido-4-dehydro-2,6-dideoxyglucose transaminase (aatB, pat, K25626)

Comment
* Same as: R13442
